Carmustine
Canis lupus familiaris, Comparative Toxicogenomics Database, MeSH D002330

Interactions in context:
- MGMT protein mutant form results in decreased susceptibility to Carmustine (PMID 15053863)
- MGMT protein mutant form results in decreased susceptibility to [Carmustine co-treated with O(6)-benzylguanine] (PMID 14617759)
- MGMT protein results in decreased susceptibility to Carmustine (PMID 15053863)
